Pathway figure: Model for Hand2-Dependent Mechanisms That Regulate iPM Formation by GHMT
Paper: Hand2 Selectively Reorganizes Chromatin Accessibility to Induce Pacemaker-like Transcriptional Reprogramming. Antonio Fernandez-Perez, et al. Cell Rep. 2019 May 21;27(8):2354-2369.e7. PMC6657359, F7
Text mining of the figure suggests these Homo sapiens genes: NKX2-5, SHOX2, ISL1, TBX18, HAND2, TBX3, HCN4
Text mining of the figure suggests these Mus musculus genes: Nkx2-5, Shox2, Isl1, Tbx18, Hand2, Tbx3, Hcn4

Caption: On the right, the pathway from cardiac progenitor cell to Tbx18+/Isl1+/Nkx2–5− right sinus horn progenitor to endogenous pacemaker cell is shown. Previous work has established that Isl1, Shox2, Tbx3, and Tbx18 have instructive roles during developmental pacemaker formation. Cardiac progenitor cells can alternatively give rise to atrial myocytes (AM) and ventricular myocytes (VM) as depicted by orange and blue arrows, respectively. On the left is a proposed pathway for iPM reprogramming by GHMT. GMT alone is capable of converting fibroblasts into iAMs and iVMs (gray arrows), whereas GHMT augments iAM and iVM production and uniquely promotes iPM formation (purple arrow). In this study, we show that Hand2 partially activates the developmental pacemaker gene regulatory network via Tbx3 and Tbx8 (purple-green shading). However, Isl1 and Shox2 remain inactive after GHMT infection of fibroblasts (green shading), and exogenous Isl1 and Shox2 can each promote iPM formation. Hand2 also coordinates activation of various core pacemaker marker genes, such as Hcn4 (purple-green shading), and we uncovered an iPM desmosome gene battery (purple shading).
